Curated chemical-gene interactions, Comparative Toxicogenomics Database
Organism: Lithobates pipiens

Interactions in context:
- the compound inhibits the reaction [FGF2 protein results in increased expression of BDNF mRNA] (PMID 16269011)

Compound: U 0126 (MeSH C113580)
